A biochemical reaction

Equation:
Acetyl-CoA + dTDP-4-amino-4,6-dideoxy-D-glucose <=> CoA + dTDP-4-acetamido-4,6-dideoxy-D-glucose

Compounds:
CoA (C00010, C21H36N7O16P3S)
Acetyl-CoA (C00024, C23H38N7O17P3S)
dTDP-4-amino-4,6-dideoxy-D-glucose (C04268, C16H27N3O14P2)
dTDP-4-acetamido-4,6-dideoxy-D-glucose (C06018, C18H29N3O15P2)

Substrate-product pairs:
CoA / Acetyl-CoA (RC00004)
dTDP-4-amino-4,6-dideoxy-D-glucose / dTDP-4-acetamido-4,6-dideoxy-D-glucose (RC00166)

Pathways:
Biosynthesis of various nucleotide sugars (map00541)
Metabolic pathways (map01100)
Biosynthesis of nucleotide sugars (map01250)

The reaction described above: acetyl-CoA:dTDP-4-amino-4,6-dideoxy-alpha-D-glucose N-acetyltransferase
KEGG reaction R10174

Enzymes:
dTDP-4-amino-4,6-dideoxy-D-glucose acyltransferase (EC 2.3.1.209)

Orthologs:
dTDP-4-amino-4,6-dideoxy-D-glucose acyltransferase (vioB, K21379)

Comment:
dTDP-viosamine N-acetyltransferase

Cross-references:
RHEA: 34534
